methylthioribulose-1-phosphate (cpd02791) in ModelSEED biochemistry

formula C6H11O7PS, charge -2, mass 259.0; SMILES CSC[C@@H](O)[C@@H](O)C(=O)COP(=O)([O-])[O-]; InChIKey CNSJRYUMVMWNMC-RITPCOANSA-L

Synonyms: 1-phospho-5-S-methylthioribulose; 1-phosphomethylthioribulose; 1PMT-ribulose; 5-(methylsulfanyl)-ribulose 1-phosphate; 5-(methylthio)ribulose 1-phosphate; 5-Methylthio-5-deoxy-D-ribulose 1-phosphate; 5-Methylthio-5-deoxy-D-ribulose1-phosphate; 5-S-methyl-1-O-phosphonato-5-thio-D-ribulose

KEGG C04582; MetaCyc CPD-1063; ChEBI 58548; BiGG 5mdru1p

Formed in:
- methylthioribose-1-phosphate <=> methylthioribulose-1-phosphate (rxn03057, EC 5.3.1.23)
- 5-Methylthio-5-deoxy-D-ribose 1-phosphate <=> H+ + methylthioribulose-1-phosphate (rxn30037, EC 5.3.1.23)
Consumed in:
- methylthioribulose-1-phosphate => H2O + 2,3-diketo5-methylthio-1-phosphopentane (rxn05104, EC 4.2.1.109)
- methylthioribulose-1-phosphate <=> CPD-84 (rxn30756)
- methylthioribulose-1-phosphate <=> 1-(methylsulfanyl)xylulose 5-phosphate (rxn40719, EC 5.3.3.-)
- methylthioribulose-1-phosphate <=> Glycerone-phosphate + 2-(methylsulfanyl)acetaldehyde (rxn54187)
- methylthioribulose-1-phosphate <=> 1-(methylsulfanyl)-ribulose 5-phosphate (rxn54317)